# mmu-miR-453

Organism: Mus musculus
Source: miRTarBase
Content: experimentally tested microRNA to target interactions; genes are those of the organism named

Weak evidence from HITS-CLIP, PMID 21258322 (7):
Tceal8, Scml4, Pnpla3, Foxr1, Moap1, Mfsd2b, Vwa7

Weak evidence from HITS-CLIP, PMID 23597149 (7):
- Gla (galactosidase, alpha)
- Gm10778 (predicted gene 10778)
- Loxl2 (lysyl oxidase-like 2)
- Polr2l (polymerase (RNA) II (DNA directed) polypeptide L)
- Prc1 (protein regulator of cytokinesis 1)
- Rab11fip1 (RAB11 family interacting protein 1 (class I))
- Stxbp2 (syntaxin binding protein 2)

Weak evidence from HITS-CLIP, PMID 25083871 (5):
- Cxcr2 (C-X-C motif chemokine receptor 2)
- Pbld1 (phenazine biosynthesis-like protein domain containing 1)
- Zfp935 (zinc finger protein 935)
- Mrpl43 (mitochondrial ribosomal protein L43)
- Oip5 (Opa interacting protein 5)
